Selenocysteinyl-tRNA(Sec) biosynthesis in Pyrococcus furiosus (strain ATCC 43587 / DSM 3638 / JCM 8422 / Vc1)

Class: Aminoacyl-tRNA biosynthesis

Sub-pathway: L-seryl-tRNA(Sec) from L-serine and tRNA(Sec)
Step 1 of 1: Serine--tRNA ligase, gene serS (PF1204), UniProt Q8U1K2, EC 6.1.1.11
  tRNA(Ser) + L-serine + ATP = L-seryl-tRNA(Ser) + AMP + diphosphate + H(+) [RHEA:12292]
  tRNA(Sec) + L-serine + ATP = L-seryl-tRNA(Sec) + AMP + diphosphate + H(+) [RHEA:42580]
  Location: Cytoplasm
  Function: Catalyzes the attachment of serine to tRNA(Ser). Is also able to aminoacylate tRNA(Sec) with serine, to form the misacylated tRNA L-seryl-tRNA(Sec), which will be further converted into selenocysteinyl-tRNA(Sec).
  Evidence for the pathway: by sequence model
